Automatic matches of the figure's words to Homo sapiens gene names (unchecked): FGF2, EGFR, CDC42, CCL2, MT-CO2, LTB, CXCR4

Caption: Pro-inflammatory prostaglandin E2 (PGE2) and/or B4 LTB4 promote angiogenesis on at least two levels. First, PGE2 and/or LTB4 can directly act on epithelial, endothelial and/or immune cells to induce angiogenic factors such as vascular endothelial growth factor (VEGF), fibroblast growth factor 2 (FGF2) and the chemokines CXCL1 and CCL2. In transformed epithelial cells, PGE2 induces VEGF and CXCL1 secretion through an EP2 or EP4–epidermal growth factor (EGFR)–Erk cascade. In endothelial cells, PGE2 induces VEGF and FGF2 secretion through a MAPK pathway and LTB4 also stimulates VEGF expression. Moreover, PGE2 not only binds to endothelial cells to stimulate cell migration through an αVβ3 integrin–CDC42 and Rac pathway, but also mediates VEGF-and FGF2-induced CXCR4-dependent neovessel assembly in vivo. In immune cells, PGE2 promotes mast cells to release VEGF and CCL2, and LTB4 stimulates VEGF expression. Secretion of VEGF and FGF2 from tumour epithelial, endothelial and immune cells promotes endothelial cell proliferation and survival, and the chemokine CXCL1 released from tumour epithelial cells stimulates endothelial cell migration and tube formation in vitro and angiogenesis in vivo. CCL2 can attract endothelial cells to the tumour microenvironment. Interestingly, VEGF and FGF2 induce COX2 and subsequently PGE2 in endothelial cells, and CCL2 also induces COX2 and PGE2 in macrophages. Therefore, the effects of PGE2 on the regulation of VEGF, FGF2 and CCL2 are probably amplified through this positive feedback loop.
Paper: Eicosanoids and cancer. Dingzhi Wang, et al. Nat Rev Cancer. ;10(3):181-193. PMC2898136, F6
Pathway figure: Eicosanoids and cancer
